BioModels BIOMD0000000132: Izhikevich2004_SpikingNeurons_reboundSpike

Organism: Mammalia
Publication: PMID 15484883
Annotated as: GO:0042391, GO:0001508, GO:0019228

This a model from the article:
Which model to use for cortical spiking neurons?
Izhikevich EM. IEEE Trans Neural Netw. 2004 Sep;15(5):1063-70. 15484883 ,
Abstract:
We discuss the biological plausibility and computational efficiency of some of the most useful models of spiking and bursting neurons. We compare their applicability to large-scale simulations of cortical neural networks.
The model is according to the paper Which Model to Use for Cortical Spiking Neurons? Figure1(M) rebound spike has been reproduced by MathSBML. The ODE and the parameters values are taken from the a paper Simple Model of Spiking Neurons The original format of the models are encoded in the MATLAB format existed in the ModelDB with Accession number 39948 Figure1 are the simulation results of the same model with different choices of parameters and different stimulus function or events.a=0.03; b=0.25; c=-60; d=4; V=-64; u=b*V;

Compartments: cell (size 1) GO:0005623

Rules and equations
- d(v)/dt = 0.04 * v^2 + 5 * v + 140 - u + i
- d(u)/dt = a * (b * v - u)

Parameters
a = 0.03; b = 0.25; c = -60; d = 4; Vthresh = 30; i = 0; v = -64; u = -16

Events
- event_0000001: when v > Vthresh, set v = c, u = u + d
- event_0000003: when time > 20 and time < 25, set i = -15
- event_0000004: when time >= 25, set i = 0